Starch biosynthesis: steps and enzymes across species

Class: Glycan biosynthesis. Curated in 23 organisms.

Members:
- Granule-bound starch synthase 1, chloroplastic/amyloplastic (EC 2.4.1.242), 14 proteins: an NDP-alpha-D-glucose + [(1->4)-alpha-D-glucosyl](n) = [(1->4)-alpha-D-glucosyl](n+1) + a ribonucleoside 5'-diphosphate + H(+)
- Fructokinase-2 (EC 2.7.1.4), 5 proteins: D-fructose + ATP = D-fructose 6-phosphate + ADP + H(+)
- Glucose-1-phosphate adenylyltransferase small subunit, chloroplastic/amyloplastic (EC 2.7.7.27), 4 proteins: alpha-D-glucose 1-phosphate + ATP + H(+) = ADP-alpha-D-glucose + diphosphate
- Glucose-1-phosphate adenylyltransferase small subunit, chloroplastic (EC 2.7.7.27), 3 proteins: alpha-D-glucose 1-phosphate + ATP + H(+) = ADP-alpha-D-glucose + diphosphate
- Fructokinase-1 (EC 2.7.1.4), 3 proteins: D-fructose + ATP = D-fructose 6-phosphate + ADP + H(+)
- Glucose-1-phosphate adenylyltransferase large subunit 1, chloroplastic/amyloplastic (EC 2.7.7.27), 3 proteins: alpha-D-glucose 1-phosphate + ATP + H(+) = ADP-alpha-D-glucose + diphosphate
- Soluble starch synthase 1, chloroplastic/amyloplastic (EC 2.4.1.21), 3 proteins: [(1->4)-alpha-D-glucosyl](n) + ADP-alpha-D-glucose = [(1->4)-alpha-D-glucosyl](n+1) + ADP + H(+)
- Glucose-1-phosphate adenylyltransferase large subunit, chloroplastic/amyloplastic (EC 2.7.7.27), 3 proteins: alpha-D-glucose 1-phosphate + ATP + H(+) = ADP-alpha-D-glucose + diphosphate
- Isoamylase 1, chloroplastic (EC 3.2.1.68), 2 proteins: Hydrolysis of (1->6)-alpha-D-glucosidic branch linkages in glycogen, amylopectin and their beta-limit dextrins.
- Starch synthase 1, chloroplastic/amyloplastic (EC 2.4.1.21), 2 proteins: [(1->4)-alpha-D-glucosyl](n) + ADP-alpha-D-glucose = [(1->4)-alpha-D-glucosyl](n+1) + ADP + H(+)
- Granule-bound starch synthase 2, chloroplastic/amyloplastic (EC 2.4.1.21), 2 proteins: [(1->4)-alpha-D-glucosyl](n) + ADP-alpha-D-glucose = [(1->4)-alpha-D-glucosyl](n+1) + ADP + H(+)
- 1,4-alpha-glucan-branching enzyme 1, chloroplastic/amyloplastic (EC 2.4.1.18), 2 proteins: Transfers a segment of a (1->4)-alpha-D-glucan chain to a primary hydroxy group in a similar glucan chain.
- Glucose-1-phosphate adenylyltransferase large subunit 2, chloroplastic/amyloplastic (EC 2.7.7.27), 2 proteins: alpha-D-glucose 1-phosphate + ATP + H(+) = ADP-alpha-D-glucose + diphosphate
- Glucose-1-phosphate adenylyltransferase small subunit (EC 2.7.7.27), 2 proteins: alpha-D-glucose 1-phosphate + ATP + H(+) = ADP-alpha-D-glucose + diphosphate
- Glucose-1-phosphate adenylyltransferase large subunit 3, chloroplastic/amyloplastic (EC 2.7.7.27), 2 proteins: alpha-D-glucose 1-phosphate + ATP + H(+) = ADP-alpha-D-glucose + diphosphate
- Soluble starch synthase 2-3, chloroplastic/amyloplastic (EC 2.4.1.21), 2 proteins: [(1->4)-alpha-D-glucosyl](n) + ADP-alpha-D-glucose = [(1->4)-alpha-D-glucosyl](n+1) + ADP + H(+)
- Glucose-1-phosphate adenylyltransferase large subunit (EC 2.7.7.27), 2 proteins: alpha-D-glucose 1-phosphate + ATP + H(+) = ADP-alpha-D-glucose + diphosphate
- Granule-bound starch synthase 1 (EC 2.4.1.242), 2 proteins: an NDP-alpha-D-glucose + [(1->4)-alpha-D-glucosyl](n) = [(1->4)-alpha-D-glucosyl](n+1) + a ribonucleoside 5'-diphosphate + H(+)
- Glucose-1-phosphate adenylyltransferase large subunit 1, chloroplastic (EC 2.7.7.27), 1 protein: alpha-D-glucose 1-phosphate + ATP + H(+) = ADP-alpha-D-glucose + diphosphate
- Glucose-1-phosphate adenylyltransferase large subunit 2, chloroplastic (EC 2.7.7.27), 1 protein: alpha-D-glucose 1-phosphate + ATP + H(+) = ADP-alpha-D-glucose + diphosphate
- Glucose-1-phosphate adenylyltransferase large subunit 3, chloroplastic (EC 2.7.7.27), 1 protein: alpha-D-glucose 1-phosphate + ATP + H(+) = ADP-alpha-D-glucose + diphosphate
- Probable fructokinase-3 (EC 2.7.1.4), 1 protein: D-fructose + ATP = D-fructose 6-phosphate + ADP + H(+)
- Probable fructokinase-2 (EC 2.7.1.4), 1 protein: D-fructose + ATP = D-fructose 6-phosphate + ADP + H(+)
- Putative fructokinase-8 (EC 2.7.1.4), 1 protein: D-fructose + ATP = D-fructose 6-phosphate + ADP + H(+)
- Probable fructokinase-6, chloroplastic (EC 2.7.1.4), 1 protein: D-fructose + ATP = D-fructose 6-phosphate + ADP + H(+)
- Probable glucose-1-phosphate adenylyltransferase large subunit, chloroplastic (EC 2.7.7.27), 1 protein: alpha-D-glucose 1-phosphate + ATP + H(+) = ADP-alpha-D-glucose + diphosphate
- Probable fructokinase-1 (EC 2.7.1.4), 1 protein: D-fructose + ATP = D-fructose 6-phosphate + ADP + H(+)
- Probable fructokinase-4 (EC 2.7.1.4), 1 protein: D-fructose + ATP = D-fructose 6-phosphate + ADP + H(+)
- Probable fructokinase-5 (EC 2.7.1.4), 1 protein: D-fructose + ATP = D-fructose 6-phosphate + ADP + H(+)
- Probable fructokinase-7 (EC 2.7.1.4), 1 protein: D-fructose + ATP = D-fructose 6-phosphate + ADP + H(+)
- Isoamylase 2, chloroplastic, 1 protein
- Pullulanase 1, chloroplastic (EC 3.2.1.142), 1 protein: Hydrolysis of (1->6)-alpha-D-glucosidic linkages in alpha- and beta-limit dextrins of amylopectin and glycogen, and in amylopectin and pullulan.
- 1,4-alpha-glucan-branching enzyme 2-1, chloroplastic/amyloplastic (EC 2.4.1.18), 1 protein: Transfers a segment of a (1->4)-alpha-D-glucan chain to a primary hydroxy group in a similar glucan chain.
- 1,4-alpha-glucan-branching enzyme 2-2, chloroplastic/amyloplastic (EC 2.4.1.18), 1 protein: Transfers a segment of a (1->4)-alpha-D-glucan chain to a primary hydroxy group in a similar glucan chain.
- 1,4-alpha-glucan-branching enzyme 3, chloroplastic/amyloplastic (EC 2.4.1.18), 1 protein: Transfers a segment of a (1->4)-alpha-D-glucan chain to a primary hydroxy group in a similar glucan chain.
- Starch synthase 2, chloroplastic/amyloplastic (EC 2.4.1.21), 1 protein: [(1->4)-alpha-D-glucosyl](n) + ADP-alpha-D-glucose = [(1->4)-alpha-D-glucosyl](n+1) + ADP + H(+)
- Starch synthase 3, chloroplastic/amyloplastic (EC 2.4.1.21), 1 protein: [(1->4)-alpha-D-glucosyl](n) + ADP-alpha-D-glucose = [(1->4)-alpha-D-glucosyl](n+1) + ADP + H(+)
- Probable starch synthase 4, chloroplastic/amyloplastic (EC 2.4.1.21), 1 protein: [(1->4)-alpha-D-glucosyl](n) + ADP-alpha-D-glucose = [(1->4)-alpha-D-glucosyl](n+1) + ADP + H(+)
- 1,4-alpha-glucan-branching enzyme 2, chloroplastic/amyloplastic (EC 2.4.1.18), 1 protein: Transfers a segment of a (1->4)-alpha-D-glucan chain to a primary hydroxy group in a similar glucan chain.
- Isoamylase SU1, chloroplastic (EC 3.2.1.68), 1 protein: Hydrolysis of (1->6)-alpha-D-glucosidic branch linkages in glycogen, amylopectin and their beta-limit dextrins.
- Glucose-1-phosphate adenylyltransferase large subunit 2, cytosolic (EC 2.7.7.27), 1 protein: alpha-D-glucose 1-phosphate + ATP + H(+) = ADP-alpha-D-glucose + diphosphate
- Glucose-1-phosphate adenylyltransferase large subunit 4, chloroplastic/amyloplastic (EC 2.7.7.27), 1 protein: alpha-D-glucose 1-phosphate + ATP + H(+) = ADP-alpha-D-glucose + diphosphate
- Glucose-1-phosphate adenylyltransferase small subunit 1, chloroplastic/amyloplastic (EC 2.7.7.27), 1 protein: alpha-D-glucose 1-phosphate + ATP + H(+) = ADP-alpha-D-glucose + diphosphate
- Glucose-1-phosphate adenylyltransferase small subunit 2, chloroplastic/amyloplastic/cytosolic (EC 2.7.7.27), 1 protein: alpha-D-glucose 1-phosphate + ATP + H(+) = ADP-alpha-D-glucose + diphosphate
- 1,4-alpha-glucan-branching enzyme, chloroplastic/amyloplastic (EC 2.4.1.18), 1 protein: Transfers a segment of a (1->4)-alpha-D-glucan chain to a primary hydroxy group in a similar glucan chain.
- Soluble starch synthase 2-1, chloroplastic/amyloplastic (EC 2.4.1.21), 1 protein: [(1->4)-alpha-D-glucosyl](n) + ADP-alpha-D-glucose = [(1->4)-alpha-D-glucosyl](n+1) + ADP + H(+)
- Soluble starch synthase 2-2, chloroplastic/amyloplastic (EC 2.4.1.21), 1 protein: [(1->4)-alpha-D-glucosyl](n) + ADP-alpha-D-glucose = [(1->4)-alpha-D-glucosyl](n+1) + ADP + H(+)
- Soluble starch synthase 3a, chloroplastic/amyloplastic (EC 2.4.1.21), 1 protein: [(1->4)-alpha-D-glucosyl](n) + ADP-alpha-D-glucose = [(1->4)-alpha-D-glucosyl](n+1) + ADP + H(+)
- Glucose-1-phosphate adenylyltransferase large subunit 1 (EC 2.7.7.27), 1 protein: alpha-D-glucose 1-phosphate + ATP + H(+) = ADP-alpha-D-glucose + diphosphate
- Fructokinase (EC 2.7.1.4), 1 protein: D-fructose + ATP = D-fructose 6-phosphate + ADP + H(+)
- 1,4-alpha-glucan-branching enzyme (EC 2.4.1.18), 1 protein: Transfers a segment of a (1->4)-alpha-D-glucan chain to a primary hydroxy group in a similar glucan chain.
- Soluble starch synthase 3, chloroplastic/amyloplastic (EC 2.4.1.21), 1 protein: [(1->4)-alpha-D-glucosyl](n) + ADP-alpha-D-glucose = [(1->4)-alpha-D-glucosyl](n+1) + ADP + H(+)
- Glucose-1-phosphate adenylyltransferase large subunit 2 (EC 2.7.7.27), 1 protein: alpha-D-glucose 1-phosphate + ATP + H(+) = ADP-alpha-D-glucose + diphosphate
- Granule-bound starch synthase 1b, chloroplastic/amyloplastic (EC 2.4.1.242), 1 protein: an NDP-alpha-D-glucose + [(1->4)-alpha-D-glucosyl](n) = [(1->4)-alpha-D-glucosyl](n+1) + a ribonucleoside 5'-diphosphate + H(+)
- Glucose-1-phosphate adenylyltransferase small subunit 1, chloroplastic (EC 2.7.7.27), 1 protein: alpha-D-glucose 1-phosphate + ATP + H(+) = ADP-alpha-D-glucose + diphosphate
- Glucose-1-phosphate adenylyltransferase small subunit 2, chloroplastic (EC 2.7.7.27), 1 protein: alpha-D-glucose 1-phosphate + ATP + H(+) = ADP-alpha-D-glucose + diphosphate
- Granule-bound starch synthase 1, chloroplastic/amyloplastic (EC 2.4.1.21), 1 protein: [(1->4)-alpha-D-glucosyl](n) + ADP-alpha-D-glucose = [(1->4)-alpha-D-glucosyl](n+1) + ADP + H(+)
